Relations of Homo sapiens MRPL48 in Comparative Toxicogenomics Database, through Pathway Commons
This database curates links between chemicals and genes. Its gene-to-gene pairs are inferred by rule, often only because both genes are linked to the same chemical, so the cited papers may not show a direct effect.

MRPL48 has its expression controlled by INS [PMID 28628672].
MRPL48 has its state changed by AQP7 [PMID 11972053, 32406909]; AQP9 [PMID 11972053, 19341753, 32406909]; AS3MT [PMID 28537708, 32406909]; CTSL [PMID 23968587, 32406909]; GSTO1 [PMID 16930657, 32406909]; PNP [PMID 12928150, 19248796, 32406909]; SLCO1B1 [PMID 16479312, 32406909].
MRPL48 is affected by 2-palmitoylglycerol [PMID 37199045]; 3-isobutyl-1-methyl-7H-xanthine [PMID 28628672]; Bisphenol B [PMID 34186270]; all-trans-retinoic acid [PMID 33167477]; arsenite(3-) [PMID 32406909]; benzo[a]pyrene [PMID 27901495]; bisphenol F [PMID 28628672]; dexamethasone [PMID 28628672]; dicrotophos [PMID 28302478]; indometacin [PMID 28628672]; ozone [PMID 35430440]; paracetamol [PMID 25704631, 33387578]; ribonucleotide; tert-butyl hydroperoxide [PMID 15336504].
MRPL48 is in a complex with G3BP1.